Recon3D flux-consistent model: Histidine metabolism
Organism: Homo sapiens
14 reactions and 20 genes.

reaction | equation | compartment | EC | gene rule | PMID
HISDC: Histidine Decarboxylase | Proton + L-Histidine → Carbon Dioxide + Histamine | cytosol | 4.1.1.28 | DDC or HDC | 14466899
HISTASE: Histaminase | Water + Oxygen + Histamine → Hydrogen Peroxide + Ammonium + Imidazole-4-Acetaldehyde | cytosol | 1.4.3.6 | AOC1 or AOC2 or AOC2 | 10344773, 15035803, 8920635, 9653080
IMACTD: Imidazole Acetaldeyde Dehydrogenase | Water + Nicotinamide Adenine Dinucleotide + Imidazole-4-Acetaldehyde → 2 Proton + Nicotinamide Adenine Dinucleotide - Reduced + Imidazol-4-Ylacetate | cytosol | 1.2.1.3 | ALDH1A1 or ALDH1A2 or ALDH3A2 or ALDH1A2 or ALDH9A1 or ALDH7A1 or ALDH1A2 | 2071588
SAMHISTA: S-Adenosyl-L-Methionine:Histamine N-Tele-Methyltransferase | S-Adenosyl-L-Methionine + Histamine → Proton + S-Adenosyl-L-Homocysteine + N(Tele)-Methylhistaminium | cytosol | 2.1.1.8 | HNMT | 7943261
3MHISc: Formation of Methyl-Histidine | S-Adenosyl-L-Methionine + L-Histidine ⇌ Proton + S-Adenosyl-L-Homocysteine + 3-Methylhistidine | cytosol | 2.1.1.- | - | 21962087
MHISOR: N-Methylhistamine:Oxygen Oxidoreductase (Deaminating) | Water + Oxygen + N(Tele)-Methylhistaminium → Hydrogen Peroxide + Ammonium + 1-Methylimidazole-4-Acetaldehyde | cytosol | 1.4.3.4 | AOC1 or AOC2 or AOC3 or AOC2 | 12072962, 15035803, 8920635, 9653080
MACOXO: 3-Methylimidazole Acetaldehyde:NAD+ Oxidoreductase | Water + Nicotinamide Adenine Dinucleotide + 1-Methylimidazole-4-Acetaldehyde → 2 Proton + Nicotinamide Adenine Dinucleotide - Reduced + 3-Methylimidazoleacetic Acid | cytosol | 1.2.1.5 | ALDH3A1 or ALDH3B1 or MAOB or ALDH3B2 or ALDH1A3 | 10344773
HMCARNc: Formation of Homocarnosine | Adenosine Triphosphate + 4-Aminobutanoate + L-Histidine → Proton + Adenosine Monophosphate + Diphosphate + Homocarnosine | cytosol | 6.3.2.11 | - | 21962087
HISD: Histidase | L-Histidine → Ammonium + Urocanate | cytosol | 4.3.1.3 | HAL | 8530107
URCN: Urocanase | Water + Urocanate → 4-Imidazolone-5-Propanoate | cytosol | 4.2.1.49 | UROC1 | -
IZPN: Imidazolonepropionase | Water + 4-Imidazolone-5-Propanoate → Proton + N-Formimidoyl-L-Glutamate | cytosol | 3.5.2, 3.5.2.7 | AMDHD1 | -
GluForTx: Glutamate Formimidoyltransferase | Proton + 5,6,7,8-Tetrahydrofolate + N-Formimidoyl-L-Glutamate → L-Glutamate + 5-Formiminotetrahydrofolate | cytosol | 2.1.2.5 | FTCD or FTCD | 12815595
RE3629C: RE3629 | Acetyl Coenzyme A + S-[2-Carboxy-1-(1 H-Imidazol-4-Yl)Ethyl]-L-Cysteine → Proton + Coenzyme A + N-Acetyl-S-[2-Carboxy-1-(1 H-Imidazol-4-Yl)Ethyl]-L-Cysteine | cytosol | 3.1.2.2 | - | 11669511, 8898873
RE3630C | Water + N-Acetyl-S-[2-Carboxy-1-(1 H-Imidazol-4-Yl)Ethyl]-L-Cysteine ⇌ Acetate + S-[2-Carboxy-1-(1 H-Imidazol-4-Yl)Ethyl]-L-Cysteine | cytosol | 3.1.2.2 | - | 11669511, 8898873